Text mining of the figure suggests these Homo sapiens genes: CSP2, CSF3, CCL2, IL10, LTA, IFNA1, FASLG, TNFSF10, TLR1, TNFRSF1B, MYD88, IRAK2, CD40, CFLAR, IKBKE, IRF1, CASP8, NFKB2

Caption: The rat NF-κB signaling pathway RT2 Profiler PCR Array was used to examine the expression of 84 pathway-focused genes and the resulting gene expression values were analyzed by one-way ANOVA and only genes that demonstrated a > 2-fold change with P < 0.05 in the contrast comparison of expression values from experimental treatment cells and mock infected cells were considered differentially expressed. Represented in the custom pathway is the fold change in the expression of genes from BMDMs infected with SEOV and subsequently stimulated with LPS relative to either mock-treated or LPS-treated cells. The contrast comparisons were imported into IPA and clustered into functional groups based on biological function to create a network of genes that are associated with NF-κB-mediated inflammatory responses and that are differentially expressed following SEOV infection. Gray lines indicate direct relationships between genes. See for the complete list of genes and fold change values.
Paper: Seoul virus suppresses NF-κB-mediated inflammatory responses of antigen presenting cells from Norway rats. Rebecca Y. Au, et al. Virology. ;400(1):115-127. PMC2837270, Figure 8
Pathway figure: Seoul virus suppresses NFKB-mediated inflammatory responses of antigen presenting cells from Norway rats
